Relations of Homo sapiens ICAM2 in Comparative Toxicogenomics Database, through Pathway Commons
Pathway Commons computed the links between genes from records about chemicals. Many just mean that two genes share a chemical or a treatment in the cited papers.

ICAM2 has its expression controlled by EDN1; TGFB1.
ICAM2 is affected by 5-aza-2'-deoxycytidine [PMID 16367923]; 8-Br-cAMP [PMID 22079614]; Arsenic [PMID 25304211]; Resveratrol [PMID 23557933]; Zinc deficiency [PMID 18356318]; all-trans-retinoic acid [PMID 23724009]; benzo[a]pyrene [PMID 27901495]; benzo[e]pyrene [PMID 30157460]; bisphenol A [PMID 27685785, 32156529]; butanal [PMID 26079696]; cadmium dichloride [PMID 12160620, 25851441]; cisplatin [PMID 27594783]; cobalt dichloride [PMID 19320972]; colforsin daropate hydrochloride [PMID 25194819]; copper(II) sulfate [PMID 19549813]; diazinon [PMID 22964155]; entinostat [PMID 27188386]; isotretinoin [PMID 20436886]; methapyrilene [PMID 30157460]; methyl methanesulfonate [PMID 23649840]; nickel atom [PMID 12540486, 23195993, 24768652, 25583101]; ozone [PMID 35430440]; paracetamol [PMID 21420995, 33387578]; propanal [PMID 26079696]; sodium arsenite [PMID 24516582].
ICAM2 is affected by sulforaphane [PMID 26833863]; sulindac sulfide [PMID 16184548]; testosterone [PMID 33359661]; tris(2-butoxyethyl) phosphate [PMID 29024780]; urethane [PMID 28818685]; valproic acid [PMID 25979313]; vanadyl sulfate [PMID 16330358].